EC 6.3.4.3: formate-tetrahydrofolate ligase (BRENDA) (part 1 of 4)
Reaction: ATP + formate + tetrahydrofolate = ADP + phosphate + 10-formyltetrahydrofolate
Class: Ligases > Forming carbon-nitrogen bonds > Other carbon-nitrogen ligases
Synonyms: 10-formyl-THF synthetase, 10-Formyltetrahydrofolate synthetase, 10-formylTHF synthetase, ADE3, C(1)-tetrahydrofolate synthase, C1 synthase, C1-tetrahydrofolate synthase, C1-tetrahydrofolate synthetase, C1-THF synthase, C1-THFS, DCS, dehydrogenasse-cyclohydrolase-synthetase, FHS, formate-tetrahydrofolate ligase, formate:tetrahydrofolate ligase (ADP-forming), formyl tetrahydrofolate synthetase, Formyl-THF synthetase, Formyltetrahydrofolate synthetase, ftfL, FTHFS, FTL, methylenetetrahydrofolate dehydrogenase-methenyltetrahydrofolate cyclohydrolase-formyltetrahydrofolate synthetase, methylenetetrahydrofolate dehydrogenase-methenyltetrahydrofolate cyclohydrolase-formyltetrahydrofolate synthetase enzyme, MIS1, MTHFD, MTHFD1, MTHFD1L, N10-formyltetrahydrofolate synthetase, Synthetase, formyl tetrahydrofolate, Tetrahydrofolate formylase, Tetrahydrofolic formylase, THF synthase, THFS
KEGG pathways: Glyoxylate and dicarboxylate metabolism; Microbial metabolism in diverse environments; One carbon pool by folate
BRENDA pathways: reductive acetyl coenzyme A pathway
MetaCyc pathways: folate polyglutamylation; folate transformations I; folate transformations II (plants); formate assimilation into 5,10-methylenetetrahydrofolate; reductive acetyl coenzyme A pathway I (homoacetogenic bacteria); reductive glycine pathway of autotrophic CO2 fixation

Protein:
- Moorella thermoacetica, Oryctolagus cuniculus, Bos taurus, Cavia porcellus, Mus musculus, Rattus norvegicus, Clostridium acidi-urici, Clostridium cylindrosporum, Escherichia coli, Gallus gallus, Micrococcus aerogenes, Neurospora crassa, Pigeon, Pisum sativum, Priestia megaterium, Proteus vulgaris, Veillonella parvula, Peptoniphilus asaccharolyticus, Saccharomyces cerevisiae, Bacteroides fragilis, Clostridium pasteurianum, Clostridium sardiniense, Eubacterium sp., Eubacterium sp. VPI 12708, Mycolicibacterium smegmatis, Homo sapiens, Cryptotermes secundus, Reticulitermes santonensis, Zootermopsis nevadensis, Leishmania major, Acetitomaculum ruminis, Blautia sp. Ser5, Blautia sp. Ser8, Clostridium magnum, Clostridium sp., Oxobacter pfennigii, Sporomusa ovata, Clostridium perfringens [Lovell 1988, Strong 1987, Schegg 1984, Buttlaire 1980, Elliott 1982, Buttlaire 1979, McGuire 1978, Garrison 1976, Buttlaire 1976, Harmony 1975, Shoaf 1974, Harmony 1974, Buttlaire 1972, Curthoys 1972, Mackenzie 1972, Song 1993, Rankin 1993, Lewinski 1993, Mejillano 1989, Lovell 1990, Kirk 1994, Whitehead 1988, Leaphart 2002, Martinasevic 1999, Howard 2003]
- further papers [Walkup 2005, Pester 2006, Prasannan 2008, Slopien 2008, Murta 2009, Christensen 2008, Henderson 2010, Christensen 2013, Sah 2015b]
- 14990; Staphylococcus epidermidis, Staphylococcus epidermidis 14990 [Whitehead 1988]
- 19433; Enterococcus faecalis, Enterococcus faecalis 19433 [Whitehead 1988]
- 25238, weak activity; Moraxella catarrhalis [Whitehead 1988]
- 25433; Proteus mirabilis, Proteus mirabilis 25433 [Whitehead 1988]
- 27337; Peptostreptococcus anaerobius, Peptostreptococcus anaerobius 27337 [Whitehead 1988]
- 4698; Micrococcus luteus, Micrococcus luteus 4698 [Whitehead 1988]
- 9a; Clostridium acidi-urici, Clostridium acidi-urici 9a [Whitehead 1988]
- W168; Bacillus subtilis, Bacillus subtilis W168 [Whitehead 1988]
- isolated from environmental samples collected from different sites in Wux, China, gene fths; Clostridium perfringens, Desulfovibrio piger, Mesorhizobium loti, Mesorhizobium sp., Mesorhizobium sp. BNC1, Rhizobium leguminosarum, Rhodobacterales, Sinorhizobium medicae, Sinorhizobium meliloti, Sphingomonas paucimobilis, Treponema denticola [Xu 2009]
- monofunctional enzyme; Pisum sativum, Clostridium acidi-urici [Cossins 1993, D¦Ari 1997]
- mutation in MTHFD can act as a risk factor in human neural tube defects, however, it is unlikely that this gene plays a major role in the etiology of neural tube defects; Homo sapiens [Hol 1998]
- spinach; Spinacia oleracea [Buttlaire 1980, Nour 1991, Nour 1992]
- trifunctional enzyme with 10-formyltetrahydrofolate synthetase, EC 6.3.4.3, 5,10-methenyltetrahydrofolate cyclohydrolase, EC 3.5.4.9, and 5,10-methylenetetrahydrofolate dehydrogenase activity, EC 1.5.1.5; Homo sapiens, Ovis aries, Saccharomyces cerevisiae, Sus scrofa, Oryctolagus cuniculus [Schegg 1984, Paukert 1980, Buttlaire 1980, Hum 1991, Strong 1989, Villar 1985]
- wild-type and site-directed mutant enzymes H125S, H131S, and H268S; Clostridium cylindrosporum [Kounga 1996]
- A7BK03, A7BK04, A7BK05, A7BK06, A7BK07, A7BK08, A7BK09, A7BK10, A7BK11, A7BK12, A7BK13, A7BK14, A7BK15, A7BK16, A7BK17; uncultured microorganism [Hori 2011]
- ADE3 (P07245), MIS1 (P09440); Saccharomyces cerevisiae [Christensen 2008]
- D4QDA0; Thermacetogenium phaeum, Thermacetogenium phaeum DSM 12270 [Hori 2011]
- fhs (P13419) (isolated from environmental samples collected from different sites in Wux, China, gene fths); Gottschalkia acidurici [Xu 2009]
- fhs (P21164); Moorella thermoacetica [Radfar 2000a, Celeste 2012]
- fhs (P21164) (isolated from environmental samples collected from different sites in Wux, China, gene fths); Moorella thermoacetica [Xu 2009]
- fhs (P21164) (previously referred to as Clostridium thermoaceticum); Moorella thermoacetica [Radfar 2000b]
- fhs (Q0TMI3); Clostridium perfringens, Clostridium perfringens DSM 756 [Sah 2015a, Aluri 2016]
- fhs (Q83WS0); Methylorubrum extorquens, Methylorubrum extorquens ATCC 14718 / DSM 1338 / JCM 2805 / NCIMB 9133 / AM1 [Marx 2003]
- fhs (Q8R7L3) (isolated from environmental samples collected from different sites in Wux, China, gene fths); Caldanaerobacter subterraneus subsp. tengcongensis [Xu 2009]
- fhs (Q9HI67) (isolated from environmental samples collected from different sites in Wux, China, gene fths); Thermoplasma acidophilum [Xu 2009]
- fthfs (Q15K82) (isolated from environmental samples collected from different sites in Wux, China, gene fths); Acetobacterium carbinolicum [Xu 2009]
- FTHFS (Q8GIN9) (isolated from environmental samples collected from different sites in Wux, China, gene fths); Treponema primitia [Xu 2009]
- FTHFS (Q8GJ02), Q9AHR7 (FTHFS (Q8GJ02): isolated from environmental samples collected from different sites in Wux, China, gene fths; Q9AHR7: isolated from environmental samples collected from different sites in Wux, China, gene fths); Eubacterium limosum [Xu 2009]
- FTHFS (Q8GMP9) (isolated from environmental samples collected from different sites in Wux, China, gene fths); Acetobacterium psammolithicum [Xu 2009]
- MTHFD1 (P11586); Homo sapiens [Parle-McDermott 2006, Christensen 2009]
- Mthfd1 (Q922D8) (DCS, complete gene and exon 27; gene mthfd1 encodes the cytosolic isozyme which is a trifunctional methylenetetrahydrofolate dehydrogenase-methenyltetrahydrofolate cyclohydrolase-formyltetrahydrofolate synthetase enzyme DCS, a mitochondrial monofunctional 10-formyltetrahydrofolate synthetase isozyme is encoded by a different gene); Mus musculus [Christensen 2005]
- Mthfd1l (Q3V3R1); Mus musculus [Pike 2010]
- MTHFD1L (Q6UB35); Homo sapiens [Prasannan 2003, Lee 2017, Zhao 2021]
- MTHFD1L (Q6UB35) (trifunctional enzyme); Homo sapiens [Sugiura 2004]
- Q9AHR4 (fragment; isolated from environmental samples collected from different sites in Wux, China, gene fths); Sporomusa termitida [Xu 2009]
- Q9AHR5 (isolated from environmental samples collected from different sites in Wux, China, gene fths); Sporomusa ovata [Xu 2009]
- Q9AHR6 (isolated from environmental samples collected from different sites in Wux, China, gene fths); Blautia producta [Xu 2009]
- Q9AHR8 (isolated from environmental samples collected from different sites in Wux, China, gene fths); Clostridium aceticum [Xu 2009]
- Q9AHR9 (isolated from environmental samples collected from different sites in Wux, China, gene fths); Thermoanaerobacter kivui [Xu 2009]
- Q9AHS1 (fragment; isolated from environmental samples collected from different sites in Wux, China, gene fths); Clostridium formicaceticum [Xu 2009]
- Q9AHS2; Acetobacterium woodii [Henderson 2010]
- Q9AHS2 (fragment; isolated from environmental samples collected from different sites in Wux, China, gene fths); Acetobacterium woodii [Xu 2009]

Reaction and mechanism:
- ATP + formate + tetrahydrofolate = ADP + phosphate + 10-formyltetrahydrofolate (direct formylation at the N-10 position, solvent oxygen is not incorporated into N10-formyltetrahydrofolate); Clostridium cylindrosporum [Song 1993]
- ATP + formate + tetrahydrofolate = ADP + phosphate + 10-formyltetrahydrofolate (sequential mechanism, formyl phosphate is an intermediate); Saccharomyces cerevisiae, Clostridium cylindrosporum [Mejillano 1989]
- ATP + formate + tetrahydrofolate = ADP + phosphate + 10-formyltetrahydrofolate (stepwise mechanism involving a dissociable intermediate, consistent only with a sequential mechanism); Peptoniphilus asaccharolyticus [McGuire 1978]
- ATP + formate + tetrahydrofolate = ADP + phosphate + 10-formyltetrahydrofolate (stepwise reaction mechanism, formyl phosphate is a potential intermediate); Clostridium cylindrosporum [Buttlaire 1976]
- ATP + formate + tetrahydrofolate = ADP + phosphate + 10-formyltetrahydrofolate (substrate binds to the enzyme in a random fashion, products are not released until all substrates are bound); Clostridium cylindrosporum [Buttlaire 1980]
- ATP + formate + tetrahydrofolate = ADP + phosphate + 10-formyltetrahydrofolate (the enzyme is not trifunctional showing only 10-formyl-THS synthetase activity, enzyme evolutionary considerations); Homo sapiens [Walkup 2005]

Natural substrates and products:
- (MTHFD1) is a trifunctional enzyme that interconverts tetrahydrofolate derivatives for nucleotide synthesis; Homo sapiens [Christensen 2009]
- Leishmania possess a second cytoplasmic pathway for 10-formyltetrahydrofolate synthesis through FTL; Leishmania major [Murta 2009]
- MTHFD1L directly interacts with the c-MYC proto-oncogene and basic helix-loop-helix (bHLH) transcription factor. MTHFD1L directly interacts with the MAGE family member D1 (MAGED); Homo sapiens [Zhao 2021]
- enzyme is involved in the folate-mediated one-carbon metabolism, overview; Homo sapiens [Walkup 2005]
- the enzyme may participate in the progression of colorectal cancer by conferring growth advantage; Homo sapiens [Sugiura 2004]
- the presence of cytoplasmic and mitochondrial isoforms of a trifunctional dehydrogenase-cyclohydrolase-synthetase support a model wherin the mitochondria can produce fromate which can be used by the cytoplasmic enzymes for the synthesis of purins and for methylation reactions; Saccharomyces cerevisiae [Christensen 2008]
- ADP + phosphate + 10-formyltetrahydrofolate -> ? (ATP production. The relative concentration of formylated and unformylated folate coenzymes may be a significant regulatory parameter in the purine-fermenting Clostridia); Clostridium cylindrosporum, Clostridium acidi-urici [Curthoys 1972]
- ATP + formate + tetrahydrofolate -> ? (enzyme of one-carbon metabolism); Spinacia oleracea [Nour 1991]
- ATP + formate + tetrahydrofolate -> ? (rate-determining step in the conversion of formate to Ser); Oryctolagus cuniculus [Strong 1989]
- ATP + formate + tetrahydrofolate -> ? (the enzyme is responsible for the recruitment of single carbon units from the formate pool into a variety of folate-dependent biosynthetic pathways); Clostridium acidi-urici [D¦Ari 1997]
- ATP + formate + tetrahydrofolate -> ? (the trifunctional enzyme is involved in the interconversion of one-carbon adducts of tetrahydrofolate); Sus scrofa, Saccharomyces cerevisiae, Ovis aries [Paukert 1980]
- ATP + formate + tetrahydrofolate -> ? (two different physiological roles: 1. Functions anabolically in most organisms to activate formate via the forward reaction, and brings it into the one-carbon metabolic pool as N10-formyltetrahydrofolate, 2. In purine-fermenting bacteria the enzyme probably functions catabolically in the terminal step of the purine degradative pathway. This reaction may be responsible for ATP production in these organisms); Gallus gallus, Escherichia coli, Homo sapiens, Saccharomyces cerevisiae, Oryctolagus cuniculus, Neurospora crassa, Ovis aries, Spinacia oleracea, Pisum sativum, Priestia megaterium, Pigeon, Proteus vulgaris, Clostridium cylindrosporum, Clostridium acidi-urici, Moorella thermoacetica, Micrococcus aerogenes, Veillonella parvula [Buttlaire 1980]
- ATP + formate + tetrahydrofolate -> ADP + phosphate + 10-formyltetrahydrofolate; Moorella thermoacetica, Homo sapiens, Rattus norvegicus, Mus musculus, uncultured microorganism, Thermacetogenium phaeum, Thermacetogenium phaeum DSM 12270, Clostridium perfringens, Clostridium perfringens DSM 756 [Leaphart 2002, Radfar 2000a, Radfar 2000b, Hol 1998, Martinasevic 1999, Howard 2003, Prasannan 2003, Christensen 2013, Hori 2011, Celeste 2012, Sah 2015a, Aluri 2016, Lee 2017, Zhao 2021]
- ATP + formate + tetrahydrofolate -> ADP + phosphate + 10-formyltetrahydrofolate (FtfL activity is required for methylotrophic growth); Methylorubrum extorquens, Methylorubrum extorquens ATCC 14718 / DSM 1338 / JCM 2805 / NCIMB 9133 / AM1 [Marx 2003]
- ATP + formate + tetrahydrofolate <=> ADP + phosphate + 10-formyltetrahydrofolate (flow of one-carbon units through cytoplasmic and mitochondrial folate pathways, overview); Mus musculus [Christensen 2005]
- formate + ATP + tetrahydrofolate -> 10-formyltetrahydrofolate + ADP + phosphate (synthetase activity of MTHFD1); Homo sapiens [Christensen 2009]
- tetrahydrofolate + formate + ATP -> 10-formyltetrahydrofolate + ADP + phosphate (monofunctional enzyme); Leishmania major [Murta 2009]
- tetrahydrofolate + formate + ATP <=> 10-formyltetrahydrofolate + ADP + phosphate (monofunctional enzyme similar in structure to the cytoplasmatic trifunctional enzyme, dehydrogenase and cyclohydrolase activities are silent due to mutations of critical binding and catalytic residues; product: mitochondria also use formyltetrahydrofolate to produce formylmethionyl-tRNA to initiate protein synthesis); Homo sapiens [Christensen 2008]
- tetrahydrofolate + formate + ATP <=> 10-formyltetrahydrofolate + ADP + phosphate (trifunctional enzyme exhibits synthetase, dehydrogenase and cyclohydrogenase activities); Homo sapiens [Christensen 2008]
- tetrahydrofolate + formate + ATP <=> 10-formyltetrahydrofolate + ADP + phosphate (trifunctional enzyme exhibits synthetase, dehydrogenase and cyclohydrolase activities); Saccharomyces cerevisiae [Christensen 2008]

Substrates and products:
- MTHFD1 is a cytoplasmic enzyme with 5,10-methylenetetrahydrofolate dehydrogenase, 5,10-methenyltetrahydrofolate cyclohydrolase, and 10-formyltetrahydrofolate synthetase activities; Mus musculus [Christensen 2013]
- (R,S)-tetrahydrofolate + ATP + formate <=> ?; Homo sapiens [Christensen 2009]
- ADP + carbamoylphosphate + tetrahydrofolate -> ATP + ?; Moorella thermoacetica [Leaphart 2002]
- ATP + (6R,S)-tetrahydrofolate pteroylpentaglutamate -> ADP + phosphate + 10-formyltetrahydrofolate pteroylpentaglutamate; Homo sapiens [Walkup 2005]
- ATP + (6R,S)-tetrahydrofolate pteroyltriglutamate -> ADP + phosphate + 10-formyltetrahydrofolate pteroyltriglutamate; Homo sapiens [Walkup 2005]
- ATP + formate + (6R,S)-5,6,7,8-tetrahydrofolate -> ADP + phosphate + 10-formyltetrahydrofolate; Clostridium perfringens, Clostridium perfringens DSM 756 [Aluri 2016]
- ATP + formate + (6R,S)-tetrahydrofolate -> ADP + phosphate + 10-formyltetrahydrofolate; Clostridium perfringens, Clostridium perfringens DSM 756 [Aluri 2016]
- ATP + formate + (6R,S)-tetrahydrofolate monoglutamate -> ADP + phosphate + 10-formyltetrahydrofolate monoglutamate; Homo sapiens [Walkup 2005]
- ATP + formate + 5,6,7,8-tetrahydropteroyldiglutamate -> ADP + phosphate + 10-formyltetrahydrofolyldiglutamate; Pisum sativum, Oryctolagus cuniculus [Kirk 1994, Strong 1989]
- ATP + formate + 5,6,7,8-tetrahydropteroylpentaglutamate -> ADP + phosphate + 10-formyltetrahydrofolylpentaglutamate; Pisum sativum [Cossins 1993, Kirk 1994]
- ATP + formate + 5,6,7,8-tetrahydropteroyltetraglutamate -> ADP + phosphate + 10-formyltetrahydrofolyltetraglutamate; Oryctolagus cuniculus [Strong 1989]
- ATP + formate + 5,6,7,8-tetrahydropteroyltriglutamate -> ADP + phosphate + 10-formyltetrahydrofolyltriglutamate; Pisum sativum, Clostridium cylindrosporum, Oryctolagus cuniculus [Buttlaire 1980, Kirk 1994, Strong 1989]
- ATP + formate + tetrahydrofolate -> ADP + phosphate + 10-formyltetrahydrofolate; Moorella thermoacetica, Oryctolagus cuniculus, Cavia porcellus, Mus musculus, Homo sapiens, Rattus norvegicus, Bos taurus, Sus scrofa, Saccharomyces cerevisiae, Ovis aries, Gallus gallus, Escherichia coli, Neurospora crassa, Spinacia oleracea, Pisum sativum, Priestia megaterium, Pigeon, Proteus vulgaris, Clostridium acidi-urici, Micrococcus aerogenes, Veillonella parvula, Peptoniphilus asaccharolyticus, Clostridium cylindrosporum, Bacillus subtilis, Mycolicibacterium smegmatis, Eubacterium sp., Enterococcus faecalis, Proteus mirabilis, Bacteroides fragilis, Moraxella catarrhalis, Clostridium sardiniense, Clostridium pasteurianum, Micrococcus luteus, Staphylococcus epidermidis, Peptostreptococcus anaerobius, Eubacterium sp. VPI 12708, Clostridium acidi-urici 9a, Proteus mirabilis 25433, Micrococcus luteus 4698, Enterococcus faecalis 19433, Bacillus subtilis W168, Staphylococcus epidermidis 14990, Peptostreptococcus anaerobius 27337, Methylorubrum extorquens, Methylorubrum extorquens ATCC 14718 / DSM 1338 / JCM 2805 / NCIMB 9133 / AM1, Reticulitermes santonensis, Cryptotermes secundus, Zootermopsis nevadensis [Lovell 1988, Strong 1987, Schegg 1984, Paukert 1980, Buttlaire 1980, Elliott 1982, McGuire 1978, Garrison 1976, Buttlaire 1976, Harmony 1975, Harmony 1974, Buttlaire 1972, Curthoys 1972, Mackenzie 1972, Cossins 1993, Nour 1991, Nour 1992, Song 1993, Hum 1991, Rankin 1993, Kounga 1996, Lewinski 1993, Mejillano 1989, Lovell 1990, Kirk 1994]
- ATP + formate + tetrahydrofolate -> ADP + phosphate + 10-formyltetrahydrofolate; further papers [Strong 1989, Whitehead 1988, D¦Ari 1997, Marx 2003, Pester 2006, Parle-McDermott 2006, Prasannan 2008, Slopien 2008]
- ATP + formate + tetrahydrofolate -> ADP + phosphate + 10-formyltetrahydrofolate (ATP in form of MgATP2-); Sus scrofa, Saccharomyces cerevisiae, Ovis aries, Pisum sativum, Clostridium cylindrosporum, Oryctolagus cuniculus [Paukert 1980, Buttlaire 1980, Kounga 1996, Kirk 1994, Villar 1985]
- ATP + formate + tetrahydrofolate -> ADP + phosphate + 10-formyltetrahydrofolate (r); Clostridium cylindrosporum, Moorella thermoacetica [Buttlaire 1980, Buttlaire 1979, Shoaf 1974, Curthoys 1972]
- ATP + formate + tetrahydrofolate -> ADP + phosphate + 10-formyltetrahydrofolate (trifuntional enzyme having 10-formyl-tetrahydrofolate synthetase, 5,10-methylene-tetrahydrofolate cyclohydrolase and 5,10-methylene-tetrahydrofolate dehydrogenase activity); Homo sapiens [Prasannan 2003]
- ATP + formate + tetrahydrofolate <=> ADP + phosphate + 10-formyltetrahydrofolate; Mus musculus [Christensen 2005]
- ATP + formate + tetrahydropteroyl-(Glu)n -> ADP + phosphate + 10-formyltetrahydropteroyl-(Glu)n; Oryctolagus cuniculus, Pisum sativum [Buttlaire 1980]
- ATP + formate + tetrahydropteroyl-(Glu)n -> ADP + phosphate + 10-formyltetrahydropteroyl-(Glu)n (n: 1-5); Oryctolagus cuniculus, Pisum sativum [Strong 1987, Cossins 1993, Kirk 1994]
- ATP + formate + tetrahydropteroyl-(Glu)n -> ADP + phosphate + 10-formyltetrahydropteroyl-(Glu)n (n: 1-6); Oryctolagus cuniculus [Strong 1989]
- ATP + formate + tetrahydropteroyl-(Glu)n -> ADP + phosphate + 10-formyltetrahydropteroyl-(Glu)n (r, n: 2,3); Clostridium cylindrosporum [Curthoys 1972]
- ATP + formate + tetrahydropteroyl-(Glu)n -> ADP + phosphate + 10-formyltetrahydropteroyl-(Glu)n (r, n: 3); Clostridium cylindrosporum [Buttlaire 1980]
- ATP + formate -> ADP + HCOOPO32- (formate kinase reaction, sequential random bi bi mechanism); Saccharomyces cerevisiae, Clostridium cylindrosporum [Mejillano 1989]
- Carbamoyl phosphate + ADP -> ? + ATP; Clostridium cylindrosporum [Buttlaire 1980, Buttlaire 1979]
- dATP + formate + tetrahydrofolate -> dADP + phosphate + 10-formyltetrahydrofolate (37% of the activity relative to ATP); Clostridium cylindrosporum [Buttlaire 1980]

References:
[Lovell 1988] Lovell, C.R.; Przybyla, A.; Ljungdahl, L.G. Cloning and expression in Escherichia coli of the Clostridium thermoaceticum gene encoding thermostable formyltetrahydrofolate synthetase (1988), Arch. Microbiol., 149, 280-285.
[Strong 1987] Strong, W.; Joshi, G.; Lura, R.; Muthukumaraswamy, N.; Schirch, V. 10-Formyltetrahydrofolate synthetase. Evidence for a conformational change in the enzyme upon binding of tetrahydropteroylpolyglutamates (1987), J. Biol. Chem., 262, 12519-12525.
[Schegg 1984] Schegg, K.M.; Welch jr., W. The effect of nordihydroguaiaretic acid and related lignans on formyltetrahydrofolate synthetase and carboxylesterase (1984), Biochim. Biophys. Acta, 788, 167-180.
[Paukert 1980] Paukert, J.L.; Rabinowitz, J.C. Formyl-methenyl-methylenetetrahydrofolate synthetase (combined): a multifunctional protein in eukaryotic folate metabolism (1980), Methods Enzymol., 66, 616-626.
[Buttlaire 1980] Buttlaire, D.H. Purification and properties of formyltetrahydrofolate synthetase (1980), Methods Enzymol., 66, 585-599.
[Elliott 1982] Elliott, J.I.; Ljungdahl, L.G. Chemical modification of cysteine and tyrosine residues in formyltetrahydrofolate synthetase from Clostridium thermoaceticum (1982), Arch. Biochem. Biophys., 215, 245-252.
[Buttlaire 1979] Buttlaire, D.H.; Balfe, C.A.; Wendland, M.F.; Himes, R.H. Carbamyl phosphate-dependent ATP synthesis catalyzed by formyltetrahydrofolate synthetase (1979), Biochim. Biophys. Acta, 567, 453-463.
[McGuire 1978] McGuire, J.J.; Rabinowitz, J.C. Studies on the mechanism of formyltetrahydrofolate synthetase. The Peptococcus aerogenes enzyme (1978), J. Biol. Chem., 253, 1079-1085.
[Garrison 1976] Garrison, C.K.; Harmony, J.A.K.; Himes, R.H. Renaturation of formyltetrahydrofolate synthetase from urea and guanidinium chloride solution (1976), Biochim. Biophys. Acta, 446, 301-309.
[Buttlaire 1976] Buttlaire, D.H.; Himes, R.H.; Reed, G.H. Formyltetrahydrofolate synthetase-catalyzed formation of ATP from carbamyl phosphate and ADP (1976), J. Biol. Chem., 251, 4159-4161.
[Harmony 1975] Harmony, J.A.K.; Himes, R.H.; Schowen, R.L. The monovalent cation-induced association of formyltetrahydrofolate synthetase subunits: a solvent isotope effect (1975), Biochemistry, 14, 5379-5386.
[Shoaf 1974] Shoaf, W.T.; Neece, S.H.; Ljungdahl, L.G. Effects of temperature and ammonium ions on formyltetrahydrofolate synthetase from Clostridium thermoaceticum (1974), Biochim. Biophys. Acta, 334, 448-458.
[Harmony 1974] Harmony, J.A.K.; Shaffer, P.J.; Himes, R.H. Cation- and anion-dependent reassociation of formyltetrahydrofolate synthetase subunits (1974), J. Biol. Chem., 249, 394-401.
[Buttlaire 1972] Buttlaire, D.H.; Hersh, R.T.; Himes, R.H. Hydrogen ion-induced reversible inactivation and dissociation of formyltetrahydrofolate synthetase (1972), J. Biol. Chem., 247, 2059-2068.
[Curthoys 1972] Curthoys, N.P.; Rabinowitz, J.C. Formyltetrahydrofolate synthetase. Binding of folate substrates and kinetics of the reverse reaction (1972), J. Biol. Chem., 247, 1965-1971.
[Mackenzie 1972] Mackenzie, R.E.; d¦Ari Straus, L.; Rabinowitz, J.C. Photooxidation of formyltetrahydrofolate synthetase in the presence of methylene blue (1972), Arch. Biochem. Biophys., 150, 421-427.
[Cossins 1993] Cossins, E.A.; Kirk, C.D.; Imeson, H.C.; Zheng, L.l. Enzymes for synthesis of 10-formyltetrahydrofolate in plants. Characterization of a monofunctional 10-formyltetrahydrofolate synthetase and copurification of 5,10-methylenetetrahydrofolate dehydrogenase and 5,10-methenyltetrahydrofolate cyclohydrolase activities (1993), Adv. Exp. Med. Biol., 338, 707-710.
[Nour 1991] Nour, J.M.; Rabinowitz, J.C. Isolation, characterization, and structural organization of 10-formyltetrahydrofolate synthetase from spinach leaves (1991), J. Biol. Chem., 266, 18363-18369.
[Nour 1992] Nour, J.M.; Rabinowitz, J.C. Isolation and sequencing of the cDNA coding for spinach 10-formyltetrahydrofolate synthetase (1992), J. Biol. Chem., 267, 16292-16296.
[Song 1993] Song, S.; Jahansouz, H.; Himes, R.H. Solvent oxygen is not incorporated into N10-formyltetrahydrofolate in the reaction catalyzed by N10-formyltetrahydrofolate synthetase (1993), FEBS Lett., 332, 150-152.
[Hum 1991] Hum, D.W.; MacKenzie, R.E. Expression of active domains of a human folate-dependent trifunctional enzyme in Escherichia coli (1991), Protein Eng., 4, 493-500.
[Rankin 1993] Rankin, C.A.; Haslam, G.C.; Himes, R.H. Sequence and expression of the gene for N10-formyltetrahydrofolate synthetase from Clostridium cylindrosporum (1993), Protein Sci., 2, 197-205.
[Kounga 1996] Kounga, K.; Song, S.; Haslam, G.C.; Himes, R.H. Site-directed mutagenesis of putative catalytic and nucleotide binding sites in N10-formyltetrahydrofolate synthetase (1996), Biochim. Biophys. Acta, 1296, 112-130.
[Lewinski 1993] Lewinski, K.; Hui, Y.; Jakob, C.G.; Lovell, C.R.; Lebioda, L. Crystallization and preliminary crystallographic data for formyltetrahydrofolate synthetase from Clostridium thermoaceticum (1993), J. Mol. Biol., 229, 1153-1156.
[Mejillano 1989] Mejillano, M.R.; Jahansouz, H.; Matsunaga, T.O.; Kenyon, G.L.; Himes, R.H. Formation and utilization of formyl phosphate by N10-formyltetrahydrofolate synthetase: evidence for formyl phosphate as an intermediate in the reaction (1989), Biochemistry, 28, 5136-5145.
[Lovell 1990] Lovell, C.R.; Przybyla, A.; Ljungdahl, L.G. Primary structure of the thermostable formyltetrahydrofolate synthetase from Clostridium thermoaceticum (1990), Biochemistry, 29, 5687-5694.
[Kirk 1994] Kirk, C.D.; Imeson, H.C.; Zheng, L.L.; Cossins, E.A. The affinity of pea cotyledon 10-formyltetrahydrofolate synthetase for polyglutamate substrates (1994), Phytochemistry, 35, 291-296.
[Strong 1989] Strong, W.B.; Schirch, V. In vitro conversion of formate to serine: effect of tetrahydropteroylpolyglutamates and serine hydroxymethyltransferase on the rate of 10-formyltetrahydrofolate synthetase (1989), Biochemistry, 28, 9430-9439.
[Whitehead 1988] Whitehead, T.R.; Park, M.; Rabinowitz, J.C. Distribution of 10-formyltetrahydrofolate synthetase in eubacteria (1988), J. Bacteriol., 170, 995-997.
[D¦Ari 1997] D¦Ari, L.; Cheung, E.; Rabinowitz, J.C.; Bolduc, J.M.; Huang, J.Y.; Stoddard, B.L. Purification, crystallization, and preliminary X-ray studies of 10-formyltetrahydrofolate synthetase from Clostridia acidi-urici (1997), Proteins Struct. Funct. Genet., 27, 319-321.
[Villar 1985] Villar, E.; Schuster, B.; Peterson, D.; Schirch, V. C1-Tetrahydrofolate synthase from rabbit liver. Structural and kinetic properties of the enzyme and its two domains (1985), J. Biol. Chem., 260, 2245-2252.
[Leaphart 2002] Leaphart, A.B.; Trent Spencer, H.; Lovell, C.R. Site-directed mutagenesis of a potential catalytic and formyl phosphate binding site and substrate inhibition of N10-formyltetrahydrofolate synthetase (2002), Arch. Biochem. Biophys., 408, 137-143.
[Radfar 2000a] Radfar, R.; Leaphart, A.; Brewer, J.M.; Minor, W.; Odom, J.D.; Dunlap, R.B.; Lovell, C.R.; Lebioda, L. Cation binding and thermostability of FTHFS monovalent cation binding sites and thermostability of N10-formyltetrahydrofolate synthetase from Moorella thermoacetica (2000), Biochemistry, 39, 14481-14486.
[Radfar 2000b] Radfar, R.; Shin, R.; Sheldrick, G.M.; Minor, W.; Lovell, C.R.; Odom, J.D.; Dunlap, R.B.; Lebioda, L. The crystal structure of N(10)-formyltetrahydrofolate synthetase from Moorella thermoacetica (2000), Biochemistry, 39, 3920-3926.
[Hol 1998] Hol, F.A.; van der Put, N.M.; Geurds, M.P.; Heil, S.G.; Trijbels, F.J.; Hamel, B.C.; Mariman, E.C.; Blom, H.J. Molecular genetic analysis of the gene encoding the trifunctional enzyme MTHFD (methylenetetrahydrofolate-dehydrogenase, methenyltetrahydrofolate-cyclohydrolase, formyltetrahydrofolate synthetase) in patients with neural tube defects (1998), Clin. Genet., 53, 119-125.
[Martinasevic 1999] Martinasevic, M.K.; Rios, G.R.; Miller, M.W.; Tephly, T.R. Folate and folate-dependent enzymes associated with rat CNS development (1999), Dev. Neurosci., 21, 29-35.
[Howard 2003] Howard, K.M.; Muga, S.J.; Zhang, L.; Thigpen, A.E.; Appling, D.R. Characterization of the rat cytoplasmic C1-tetrahydrofolate synthase gene and analysis of its expression in liver regeneration and fetal development (2003), Gene, 319, 85-97.
[Marx 2003] Marx, C.J.; Laukel, M.; Vorholt, J.A.; Lidstrom, M.E. Purification of the formate-tetrahydrofolate ligase from Methylobacterium extorquens AM1 and demonstration of its requirement for methylotrophic growth (2003), J. Bacteriol., 185, 7169-7175.
[Prasannan 2003] Prasannan, P.; Pike, S.; Peng, K.; Shane, B.; Appling, D.R. Human mitochondrial C1-tetrahydrofolate synthase: gene structure, tissue distribution of the mRNA, and immunolocalization in Chinese hamster ovary calls (2003), J. Biol. Chem., 278, 43178-43187.
[Walkup 2005] Walkup, A.S.; Appling, D.R. Enzymatic characterization of human mitochondrial C1-tetrahydrofolate synthase (2005), Arch. Biochem. Biophys., 442, 196-205.
[Sugiura 2004] Sugiura, T.; Nagano, Y.; Inoue, T.; Hirotani, K. A novel mitochondrial C1-tetrahydrofolate synthetase is upregulated in human colon adenocarcinoma (2004), Biochem. Biophys. Res. Commun., 315, 204-211.
[Christensen 2005] Christensen, K.E.; Patel, H.; Kuzmanov, U.; Mejia, N.R.; MacKenzie, R.E. Disruption of the mthfd1 gene reveals a monofunctional 10-formyltetrahydrofolate synthetase in mammalian mitochondria (2005), J. Biol. Chem., 280, 7597-7602.
[Pester 2006] Pester, M.; Brune, A. Expression profiles of fhs (FTHFS) genes support the hypothesis that spirochaetes dominate reductive acetogenesis in the hindgut of lower termites (2006), Environ. Microbiol., 8, 1261-1270.
[Parle-McDermott 2006] Parle-McDermott, A.; Kirke, P.N.; Mills, J.L.; Molloy, A.M.; Cox, C.; OLeary, V.B.; Pangilinan, F.; Conley, M.; Cleary, L.; Brody, L.C.; Scott, J.M. Confirmation of the R653Q polymorphism of the trifunctional C1-synthase enzyme as a maternal risk for neural tube defects in the Irish population (2006), Eur. J. Hum. Genet., 14, 768-772.
[Prasannan 2008] Prasannan, P.; Appling, D.R. Human mitochondrial C(1)-tetrahydrofolate synthase: Submitochondrial localization of the full-length enzyme and characterization of a short isoform (2008), Arch. Biochem. Biophys., 481, 86-93.
[Slopien 2008] Slopien, R.; Jasniewicz, K.; Meczekalski, B.; Warenik-Szymankiewicz, A.; Lianeri, M.; Jagodzinski, P.P. Polymorphic variants of genes encoding MTHFR, MTR, and MTHFD1 and the risk of depression in postmenopausal women in Poland (2008), Maturitas, 61, 252-255.
[Christensen 2009] Christensen, K.E.; Rohlicek, C.V.; Andelfinger, G.U.; Michaud, J.; Bigras, J.L.; Richter, A.; Mackenzie, R.E.; Rozen, R. The MTHFD1 p.Arg653Gln variant alters enzyme function and increases risk for congenital heart defects (2009), Hum. Mutat., 30, 212-220.
[Murta 2009] Murta, S.M.; Vickers, T.J.; Scott, D.A.; Beverley, S.M. Methylene tetrahydrofolate dehydrogenase/cyclohydrolase and the synthesis of 10-CHO-THF are essential in Leishmania major (2009), Mol. Microbiol., 71, 1386-1401.
[Christensen 2008] Christensen, K.E.; Mackenzie, R.E. Mitochondrial methylenetetrahydrofolate dehydrogenase, methenyltetrahydrofolate cyclohydrolase, and formyltetrahydrofolate synthetases (2008), Vitam. Horm., 79, 393-410.
[Xu 2009] Xu, K.; Liu, H.; Du, G.; Chen, J. Real-time PCR assays targeting formyltetrahydrofolate synthetase gene to enumerate acetogens in natural and engineered environments (2009), Anaerobe, 15, 204-213.
[Henderson 2010] Henderson, G.; Naylor, G.E.; Leahy, S.C.; Janssen, P.H. Presence of novel, potentially homoacetogenic bacteria in the rumen as determined by analysis of formyltetrahydrofolate synthetase sequences from ruminants (2010), Appl. Environ. Microbiol., 76, 2058-2066.
[Pike 2010] Pike, S.T.; Rajendra, R.; Artzt, K.; Appling, D.R. Mitochondrial C1-tetrahydrofolate synthase (MTHFD1L) supports the flow of mitochondrial one-carbon units into the methyl cycle in embryos (2010), J. Biol. Chem., 285, 4612-4620.
[Christensen 2013] Christensen, K.E.; Deng, L.; Leung, K.Y.; Arning, E.; Bottiglieri, T.; Malysheva, O.V.; Caudill, M.A.; Krupenko, N.I.; Greene, N.D.; Jerome-Majewska, L.; MacKenzie, R.E.; Rozen, R. A novel mouse model for genetic variation in 10-formyltetrahydrofolate synthetase exhibits disturbed purine synthesis with impacts on pregnancy and embryonic development (2013), Hum. Mol. Genet., 22, 3705-3719.
[Hori 2011] Hori, T.; Sasaki, D.; Haruta, S.; Shigematsu, T.; Ueno, Y.; Ishii, M.; Igarashi, Y. Detection of active, potentially acetate-oxidizing syntrophs in an anaerobic digester by flux measurement and formyltetrahydrofolate synthetase (FTHFS) expression profiling (2011), Microbiology, 157, 1980-1989.
[Celeste 2012] Celeste, L.R.; Chai, G.; Bielak, M.; Minor, W.; Lovelace, L.L.; Lebioda, L. Mechanism of N10-formyltetrahydrofolate synthetase derived from complexes with intermediates and inhibitors (2012), Protein Sci., 21, 219-228.
[Sah 2015a] Sah, S.; Aluri, S.; Rex, K.; Varshney, U. One-carbon metabolic pathway rewiring in Escherichia coli reveals an evolutionary advantage of 10-formyltetrahydrofolate synthetase (Fhs) in survival under hypoxia (2015), J. Bacteriol., 197, 717-726 .
[Aluri 2016] Aluri, S.; Sah, S.; Miryala, S.; Varshney, U. Physiological role of FolD (methylenetetrahydrofolate dehydrogenase), FchA (methenyltetrahydrofolate cyclohydrolase) and Fhs (formyltetrahydrofolate synthetase) from Clostridium perfringens in a heterologous model of Escherichia coli (2016), Microbiology, 162, 145-155 .
[Sah 2015b] Sah, S.; Varshney, U. Impact of mutating the key residues of a bifunctional 5,10-methylenetetrahydrofolate dehydrogenase-cyclohydrolase from Escherichia coli on its activities (2015), Biochemistry, 54, 3504-3513 .
[Lee 2017] Lee, D.; Xu, I.M.; Chiu, D.K.; Lai, R.K.; Tse, A.P.; Lan Li, L.; Law, C.T.; Tsang, F.H.; Wei, L.L.; Chan, C.Y.; Wong, C.M.; Ng, I.O.; Wong, C.C. Folate cycle enzyme MTHFD1L confers metabolic advantages in hepatocellular carcinoma (2017), J. Clin. Invest., 127, 1856-1872 .
[Zhao 2021] Zhao, L.; Cheng, Z.; Lu, Z.; Jin, J. NAD-dependent methylenetetrahydrofolate dehydrogenase inhibits oral squamous cell carcinoma cell proliferation and promotes apoptosis (2021), Transl. Cancer Res., 10, 1457-1469 .